Type: complex
Organism: Homo sapiens

Curated causal relations that act on it:
IL37 (Interleukin-37) down-regulates the activity of [this complex] by binding.
  Evidence (PMID 27060871; Homo sapiens): IL-37 binds to the IL-18 receptor but then recruits the orphan IL-1R8 (formerly TIR8 or SIGIRR) in order to function as an inhibitor. Here, we review the discovery of IL-37, its production, release, and mechanisms by which IL-37 reduces inflammation and suppresses immune responses.

IL18R1 (Interleukin-18 receptor 1) is a component of [this complex].
  Evidence (PMID 27060871; Homo sapiens): IL-37 binds to the IL-18 receptor but then recruits the orphan IL-1R8 (formerly TIR8 or SIGIRR) in order to function as an inhibitor. Here, we review the discovery of IL-37, its production, release, and mechanisms by which IL-37 reduces inflammation and suppresses immune responses.

SIGIRR (Single Ig IL-1-related receptor) is a component of [this complex].
  Evidence (PMID 27060871; Homo sapiens): IL-37 binds to the IL-18 receptor but then recruits the orphan IL-1R8 (formerly TIR8 or SIGIRR) in order to function as an inhibitor. Here, we review the discovery of IL-37, its production, release, and mechanisms by which IL-37 reduces inflammation and suppresses immune responses.

Regulated entity: Interleukin-37 receptor-ligand complex
Identifier: SIGNOR-C652
Members: IL18R1, SIGIRR